Crosstalk of ROS with NFKB signaling pathways
Crosstalk of reactive oxygen species and NF-κB signaling. Michael J Morgan, et al. Cell Res. 2011 Jan;21(1):103-115. PMC3193400, F3

Crosstalk of ROS with NF-κB signaling pathways. ROS interacts with NF-κB at various places within the signaling pathway. Many of these interactions occur in a cell type-specific manner. ROS has been proposed to both activate and inactivate the IKK complex leading to an effect on the downstream targets. Often ROS has been shown to activate NF-κB through alternative IκBα phosphorylation, which may or may not result in the degradation of IκBα. Lastly, ROS may influence the DNA binding properties of the NF-κB proteins themselves. Oxidation of p50 on its DNA binding domain has been shown to prevent its DNA binding, and must be reversed in the nucleus by a Trx1-dependent process involving Ref-1. On the other hand, the phosphorylation of RelA that is influenced by ROS-dependent processes leads to greater NF-κB activation.
